Organism: Homo sapiens
Source: PhosphoSitePlus regulatory sites

Modified sites with a known effect (1):
- K87 ubiquitylation: TYDPWIGkLLYLEDF | domain Acetyltransf_1 | function: protein degradation | PMID 11485561

Protein: SAT1 (spermidine/spermine N1-acetyltransferase 1)
Protein type: ACETYLTRANSFERASE; Acetyltransferase; Amino Acid Metabolism - arginine and proline; EC 2.3.1.57
UniProt: P21673
